PRKCZ (Homo sapiens): relations recorded in INOH
These relations were computed from reaction records, so a cited paper may support only one of the underlying steps. Where INOH names a whole class, such as kinases, every member is listed, tested or not.

PRKCZ controls phosphorylation of AKT1 [PMID 11748077, 15884057, 15996891, 16303314]; AKT2 [PMID 15996891, 16303314]; AKT3 [PMID 15996891, 16303314].